Acetoin degradation in Bacillus subtilis (strain 168)

Class: Ketone degradation

Member: Acetoin:2,6-dichlorophenolindophenol oxidoreductase subunit alpha, gene acoA (BSU08060), UniProt O31404, EC 1.1.1.-
  Cofactors: thiamine diphosphate
  Function: Catalyzes the 2,6-dichlorophenolindophenol-dependent cleavage of acetoin into acetate and acetaldehyde. The alpha subunit is probably the catalytic subunit of the enzyme (By similarity).
  Evidence for the pathway: experimental (PMID:10368162)
Member: Acetoin:2,6-dichlorophenolindophenol oxidoreductase subunit beta, gene acoB (BSU08070), UniProt O34591, EC 1.1.1.-
  Function: Catalyzes the 2,6-dichlorophenolindophenol-dependent cleavage of acetoin into acetate and acetaldehyde.
Member: Dihydrolipoyllysine-residue acetyltransferase component of acetoin cleaving system, gene acoC (BSU08080), UniProt O31550, EC 2.3.1.12
  N(6)-[(R)-dihydrolipoyl]-L-lysyl-[protein] + acetyl-CoA = N(6)-[(R)-S(8)-acetyldihydrolipoyl]-L-lysyl-[protein] + CoA [RHEA:17017]
  Cofactors: (R)-lipoate
Member: Dihydrolipoyl dehydrogenase, gene acoL (BSU08090), UniProt O34324, EC 1.8.1.4
  N(6)-[(R)-dihydrolipoyl]-L-lysyl-[protein] + NAD(+) = N(6)-[(R)-lipoyl]-L-lysyl-[protein] + NADH + H(+) [RHEA:15045]
  Cofactors: FAD
  Location: Cytoplasm
Member: Acetoin utilization protein AcuA, gene acuA (BSU29690), UniProt P39065, EC 2.3.1.-
  L-lysyl-[protein] + acetyl-CoA = N(6)-acetyl-L-lysyl-[protein] + CoA + H(+) [RHEA:45948] PMID:16855235, PMID:18487328, PMID:19136592, PMID:39019872, PMID:39422507, PMID:40089509
  Regulation: Activity is sensitive to salt concentration; a high concentration of KCL (500 mM) is needed for complete inactivation.
  Function: An acetyltransferase responsible for catalyzing the N6-acetylation of lysine residues in various enzymes (PubMed:16855235, PubMed:18487328, PubMed:19136592, PubMed:39019872, PubMed:39422507, PubMed:40089509). Inactivates acetyl-CoA synthetase AcsA via acetylation at 'Lys-549' (PubMed:16855235, PubMed:18487328, PubMed:19136592, PubMed:39019872, PubMed:40089509). Inhibits the activity of AcsA via two modes, first by binding to its C-terminal domain and then by acetylating it (PubMed:39019872, PubMed:40089509). The AcuA-AcsA complex possesses intrinsic phosphotransacetylase activity, generating acetyl-CoA from acetylphosphate and CoA, which is subsequently used by AcuA as an acetyl-group donor molecule to catalyze the acetylation of AcsA at 'Lys-549' (PubMed:39019872). Also acetylates MenE at 'Lys-471' in the presence of acetyl-CoA in vitro, probably to reduce cell growth (PubMed:39422507). Part of the acuABC operon, which is possibly involved in the breakdown of acetoin and butanediol (PubMed:7934817).
  Evidence for the pathway: curator inference (PMID:7934817)
Member: Acetoin utilization protein AcuB, gene acuB (BSU29700), UniProt P39066
  Function: Role in growth and sporulation on acetoin or butanediol. Involved in the breakdown of these compounds used as a carbon source.
Member: NAD-independent protein lysine deacetylase, gene acuC (BSU29710), UniProt P39067, EC 3.5.1.-
  N(6)-acetyl-L-lysyl-[protein] + H2O = L-lysyl-[protein] + acetate [RHEA:58108] PMID:16855235, PMID:39019872
  Function: NAD-independent deacetylase that removes acetylation from the Lys residue of inactivated acetyl-CoA synthetase AcsA and restores its activity (PubMed:16855235, PubMed:39019872). Deacetylation of AcsA is probably conducted in conjunction with the NAD-dependent protein deacetylase SrtN to fully restore its activity and release free acetate (PubMed:16855235, PubMed:19136592). Part of the acuABC operon, which is possibly involved in the breakdown of acetoin and butanediol (PubMed:7934817). Plays a role in growth and sporulation with acetoin or butanediol carbon source (PubMed:7934817). Required for efficient growth under low-acetate conditions (PubMed:19136592). Partially compensates for cobB in S.typhimurium under acetate conditions, in the presence and absence of arabinose (PubMed:16855235).
  Evidence for the pathway: curator inference (PMID:7934817)
